S-methyl N,N-diethylthiolcarbamate sulfoxide
Homo sapiens, Comparative Toxicogenomics Database, MeSH C073220

S-methyl N,N-diethylthiolcarbamate sulfoxide results in decreased activity of protein:
- ABCB1 (PMID 16028354)
